Vitamin D Derivatives in Acute Myeloid Leukemia: The Matter of Selecting the Right Targets
Vitamin D Derivatives in Acute Myeloid Leukemia: The Matter of Selecting the Right Targets. Ewa Marcinkowska. Nutrients. 2022 Jul;14(14):2851. PMC9320351, F3

Vitamin D receptor (VDR) pathway. 1,25D translocates through the plasma membrane and binds to its receptor in the cytosol. Ligated VDR is transported to the cell nucleus, where it dimerizes with RXRα. VDR/RXRα complex binds to response elements in the DNA to regulate transcription of target genes. Signal transduction from membrane receptors participates in the activity and stability of VDR [,,].

Automatic matches of the figure's words to Homo sapiens gene names (unchecked): VDR, RXRA, CYP24A1
Automatic matches of the figure's words to Mus musculus gene names (unchecked): Vdr, Rxra, Cyp24a1
